DIBOA-glucoside biosynthesis

Organisms with evidence: Zea mays, Aphelandra squarrosa, Coix lacryma-jobi, Consolida orientalis, Hordeum lechleri, Lamium galeobdolon, Secale cereale, Triticum aestivum, Zea mays
Source: PlantCyc 17.0

Identifier: PWY-6949
Pathway class: Phytoalexin Biosynthesis
Part of: superpathway of benzoxazinoid glucosides biosynthesis
Linked pathways: DIMBOA-glucoside biosynthesis
Expected taxonomic range: Magnoliopsida
References: PMID 11556781, 10385992, 12620350, 9235894, 18192444, 19577780, 10804466, 12239364

Summary:
General Background Benzoxazinoids were identified in the early 1960s as secondary metabolites of the grasses (including the major agricultural crops maize (Zea mays), wheat (Triticum aestivum), and rye (Secale cereale)) that function as natural pesticides and exhibit allelopathic properties [PMID 10804466]. Benzoxazinoids are synthesized in two subfamilies of the Poaceae and sporadically in single species of the dicots [PMID 19577780]. They play an important role in defense against pests such as insects, pathogenic fungi and bacteria. The most common benzoxazinoids are DIBOA and DIMBOA. Since the aglycone benzoxazinoids are autotoxic, they are stored in glucosylated forms that have reduced chemical reactivity [PMID 10804466]. The glucosides are stored in the vacuoles [PMID 12239364]. This allows the plants to store the toxic compounds in anticipation of pathogen attacks, prompting the suggestion to name these compounds "phytoanticipins". About This Pathway The synthesis of benzoxazinoids starts with the cleavage of indole-3-glycerol phosphate (an intermediate in tryptophan biosynthesis) to form indole. Indole is a volatile compound and can be used, in conjunction with several terpenoids, to form cocktails of volatile products that are used in parasitic defense [PMID 11556781]. However, indole can be directed to the pathway described here, where is it converted into benzoxazinoids by a series of cytochrome P450-dependent monooxygenases. In successive reactions catalyzed by Bx2, Bx3, Bx4 and Bx5 four oxygen atoms are introduced into the indole moiety, producing DIBOA, whichis glucosylated by the enzymes Bx8 and Bx9, forming DIBOA-β-D-glucoside. DIBOA is the main benzoxazinoid in barley. Some plants, like maize, continue by modifying DIBOA-β-D-glucoside into DIMBOA-β-D-glucoside. This is described in pathway DIMBOA-glucoside biosynthesis.

Reaction steps:
1. (1S,2R)-1-C-(indol-3-yl)glycerol 3-phosphate <=> indole + D-glyceraldehyde 3-phosphate (EC 4.1.2.8; RXN0-2381)
   enzyme: tryptophan synthase, alpha subunit [Arabidopsis thaliana], encoded by AT3G54640
   enzyme: indole-3-glycerol phosphate lyase [Zea mays], encoded by Bx1; evidence: PMID 11556781. Note: The indole-3-glycerol phosphate lyase (BX1) encoded by the maize gene Bx1 catalyses the same reaction (cleavage of indole-3-glycerol phosphate (IGP)) as the maize indole-3-glycerol phosphate lyase (IGL) encoded by gene Igl. This protein is related in structure to the α-subunit of tryptophan synthase (TS) but does not appear to require activation by a β-subunit to cleave IGP and form free indole. Kinetic analysis of purified BX1 showed that this homomeric protein, expressed in E.coli is about 30-fold more efficient at cleaving IGP than the E.coli TS α2β2 heterotetramer.
   enzyme: Indole-3-glycerol phosphate lyase [Zea mays], encoded by Igl; evidence: PMID 15724970, 11556781. Note: The indole-3-glycerol phosphate lyase (IGL) encoded by the maize gene Igl catalyses the same reaction as the maize indole-3-glycerol phosphate lyase (BX1) encoded by gene Bx1. The production of this protein appears to be regulated by volicitin, an elicitor present in the oral secretions of insect herbivores that trigger production of volatile compounds in response to herbivore damage. The induction of Igl expression was shown to parallel emission of free indole from the whole plant, suggesting that the indole produced by the action of IGL does not lead to the production of DIMBOA but rather to the release of free indole. The homomeric protein has been purified and was shown to be 3-fold more efficient in catalyzing indole-3-glycerol cleavage than the E.coli TS α2β2 heterotetramer.
   enzyme: tryptophan synthase, alpha subunit [Arabidopsis thaliana], encoded by AT4G02610; located in chloroplast; evidence: PMID 7476868, 1840915. Note: The Arabidopsis tryptophan synthase, like all other characterized tryptophan synthases, is composed of an alpha and a beta subunit. The alpha subunit catalyzes the conversion of indole-3-glycerolphosphate to indole, and the beta subunit catalyzes the formation of tryptophan from indole and serine. At least one functional gene encoding the alpha subunit, TSA1, has been cloned by functional complementation of an E. coli mutant. On the other hand, there are two closely related genes encoding the beta subunit, TSB1 and TSB2. TSB1 is the predominantly expressed, whose mRNA accounts for 90% of the TSB transcripts. A TSB1 mutant was shown lost about 90% of tryptophan synthase beta subunit activity.
2. indole + dioxygen + a reduced [NADPH-hemoprotein reductase] => indolin-2-one + an oxidized [NADPH-hemoprotein reductase] + H2O (EC 1.14.14.153; RXN-6681)
   enzyme: indole monooxygenase [Zea mays], encoded by Bx2; located in endoplasmic reticulum membrane; evidence: PMID 9235894. Note: The maize Bx2 gene encodes a cytochrome P-450-dependent monooxygenase with indole monooxygenase activity (BX2). The activity of this protein was tested using microsomal fractions isolated from transgenic yeast strains expressing maize Bx2. This protein was also shown to catalyze the conversion of indole into indolin-2-one. To date this protein has not been purified to homogeneity.
3. indolin-2-one + dioxygen + a reduced [NADPH-hemoprotein reductase] => 3-hydroxyindolin-2-one + an oxidized [NADPH-hemoprotein reductase] + H2O (EC 1.14.14.157; RXN-6682)
   enzyme: indolin-2-one monooxygenase [Zea mays], encoded by Bx3; evidence: PMID 9235894, 10385992. Note: The maize Bx3 gene encodes a cytochrome P-450-dependent monooxygenase with indolin-2-one monooxygenase activity (BX3). The activity of this protein was tested using microsomal fractions isolated from transgenic yeast strains expressing maize Bx3. This protein was also shown to catalyze the conversion of benzoxazin-3-one into HBOA. To date this protein has not been purified to homogeneity.
4. 3-hydroxyindolin-2-one + dioxygen + a reduced [NADPH-hemoprotein reductase] => HBOA + an oxidized [NADPH-hemoprotein reductase] + H2O (EC 1.14.14.109; RXN-6683)
   enzyme: 3-hydroxyindolin-2-one monooxygenase [Zea mays], encoded by Bx4; evidence: PMID 9235894. Note: The maize Bx4 gene encodes a cytochrome P-450-dependent monooxygenase with 3-hydroxyindolin-2-one monooxygenase activity (BX4). The activity of this protein was tested using microsomal fractions isolated from transgenic yeast strains expressing maize Bx4. The conversion of 3-hydroxyindolin-2-one into HBOA requires an unusual ring expansion whose formation mechanism is yet unknown. To date this protein has not been purified to homogeneity.
5. HBOA + dioxygen + a reduced [NADPH-hemoprotein reductase] => DIBOA + an oxidized [NADPH-hemoprotein reductase] + H2O + H+ (EC 1.14.14.110; RXN-6684)
   enzyme: HBOA monooxygenase [Zea mays], encoded by Bx5; evidence: PMID 9235894, 10385992. Note: The maize Bx5 gene encodes a cytochrome P-450-dependent monooxygenase with HBOA monooxygenase activity (BX4). The activity of this protein was tested using microsomal fractions isolated from transgenic yeast strains expressing maize Bx4 where the conversion of HBOA into DIBOA was demonstrated. The presence of a C7-methoxy group was shown to be detrimental to BX5 activity. Indeed the naturally occuring HMBOA compound cannot be converted to DIMBOA by BX5. It has therefore been postulated that HMBOA might represent a side product of the DIMBOA pathway. To date this protein has not been purified to homogeneity.
6. UDP-α-D-glucose + DIBOA => DIBOA-β-D-glucoside + UDP (EC 2.4.1.202; RXN-7021)
   enzyme: DIBOA UDP-glucosyltransferase [Zea mays], encoded by Bx8; evidence: PMID 11851909. Note: The Zea mays Bx8 gene found in the Bx gene cluster of the short arm of chromosome 4 near Bx1 and Bx2 encodes a benzoxazinoid glucosyltransferase catalyzing the glucosylation of DIBOA and DIMBOA into DIBOA-Glc and DIMBOA-Glc, respectively. This enzyme was heterologously expressed in E.coli and Arabidopsis plants. It was shown in the latter to confer resistance to the toxic effects of exogenously applied DIBOA and DIMBOA. The Bx8 gene was shown to be expressed both in the shoot and root of maize seedlings, unlike genes Bx1-Bx5 which are expressed in only in shoots [PMID 11851909, 7823905].

Genes (9): AT3G54640, Bx1, Igl, AT4G02610, Bx2, Bx3, Bx4, Bx5, Bx8
